[alpha-D-GalNAc-(1->4)]4-alpha-D-GalNAc-(1->3)-alpha-D-diNAcBac-tri-trans,hepta-cis-undecaprenyl diphosphate (cpd40240) in ModelSEED biochemistry

formula C105H171N7O36P2, charge -2; SMILES CC(=O)N[C@H]1[C@@H](O[C@@H]2[C@@H](NC(C)=O)[C@@H](OP(=O)([O-])OP(=O)([O-])OC/C=C(/C)CC/C=C(/C)CC/C=C(/C)CC/C=C(/C)CC/C=C(/C)CC/C=C(/C)CC/C=C(/C)CC/C=C(\C)CC/C=C(\C)CC/C=C(\C)CCC=C(C)C)O[C@H](C)[C@H]2NC(C)=O)O[C@H](CO)[C@H](O[C@H]2O[C@H](CO)[C@H](O[C@H]3O[C@H](CO)[C@H](O[C@H]4O[C@H](CO)[C@H](O[C@H]5O[C@H](CO)[C@H](O)[C@H](O)[C@H]5NC(C)=O)[C@H](O)[C@H]4NC(C)=O)[C@H](O)[C@H]3NC(C)=O)[C@H](O)[C@H]2NC(C)=O)[C@@H]1O; InChIKey YGYQMWIRLGPSQQ-MVDZMULYSA-L

Synonyms: 2-acetamido-2-deoxy-alpha-D-galactopyranosyl-(1->4)-2-acetamido-2-deoxy-alpha-D-galactopyranosyl-(1->4)-2-acetamido-2-deoxy-alpha-D-galactopyranosyl-(1->4)-2-acetamido-2-deoxy-alpha-D-galactopyranosyl-(1->4)-2-acetamido-2-deoxy-alpha-D-galactopyranosyl-(1->3)-2,4-diacetamido-2,4,6-trideoxy-1-O-{[({[(2Z,6Z,10Z,14Z,18Z,22Z,26Z,30E,34E,38E)-3,7,11,15,19,23,27,31,35,39,43-undecamethyltetratetraconta-2,6,10,14,18,22,26,30,34,38,42-undecaen-1-yl]oxy}phosphinato)oxy]phosphinato}-alpha-D-glucopyranose; [N-acetyl-alpha-D-galactosaminyl-(1->4)]4-N-acetyl-alpha-D-galactosaminyl-(1->3)-N,N'-diacetyl-alpha-D-bacillosaminyl-tritrans,heptacis-undecaprenyl diphosphate; [N-acetyl-alpha-D-galactosaminyl-(1->4)]4-N-acetyl-alpha-D-galactosaminyl-(1->3)-N,N'-diacetyl-alpha-D-bacillosaminyl-tritrans,heptacis-undecaprenyl diphosphate(2-); [alpha-D-GalNAc-(1->4)]4-alpha-D-GalNAc-(1->3)-alpha-D-diNAcBac-tritrans,heptacis-undecaprenyl diphosphate; alpha-D-GalNAc-(1->4)-alpha-D-GalNAc-(1->4)-alpha-D-GalNAc-(1->4)-alpha-D-GalNAc-(1->4)-alpha-D-GalNAc-(1->3)-alpha-D-diNAcBac-tritrans,heptacis-undecaprenyl diphosphate; alpha-D-GalNAc-(1->4)-alpha-D-GalNAc-(1->4)-alpha-D-GalNAc-(1->4)-alpha-D-GalNAc-(1->4)-alpha-D-GalNAc-(1->3)-alpha-D-diNAcBac-tritrans,heptacis-undecaprenyl diphosphate(2-)

ChEBI 68653

Formed in:
- (N-acetylgalactosaminyl)2-N,N'-diacetylbacillosaminyl-diphospho-di-trans,octa-cis-undecaprenol + 3 UDP-GalNAc <=> 3 UDP + 3 H+ + [alpha-D-GalNAc-(1->4)]4-alpha-D-GalNAc-(1->3)-alpha-D-diNAcBac-tri-trans,hepta-cis-undecaprenyl diphosphate (rxn50280)
Consumed in:
- UDP-glucose + [alpha-D-GalNAc-(1->4)]4-alpha-D-GalNAc-(1->3)-alpha-D-diNAcBac-tri-trans,hepta-cis-undecaprenyl diphosphate <=> UDP + H+ + [alpha-D-GalNAc-(1->4)]2-[beta-D-Glc-(1->3)]-[alpha-D-GalNAc-(1->4)]2-alpha-D-GalNAc-(1->3)-alpha-D-diNAcBac-tri-trans,hepta-cis-undecaprenyl diphosphate (rxn50281)